sporadic inclusion-body myositis
Homo sapiens, PhosphoSitePlus disease-associated sites

Proteins with increased modification (1):
- GSK3B (glycogen synthase kinase 3 beta): Y216-p increased; PMID 19878439
